Organism: Sus scrofa
Source: miRTarBase
Content: experimentally tested microRNA to target interactions; genes are those of the organism named

Repressed targets with strong evidence (2):
- ACVR2A (activin A receptor type 2A): Luciferase reporter assay, Western blotting, qRT-PCR (site AGGTGATACCCATGGGCAGGTTGGTAC); PMID 35954205
- ITGA4 (integrin subunit alpha 4): Luciferase reporter assay, Western blotting, qRT-PCR (site CUGACCUAUGAAUUGACAGCC); PMID 37170506

microRNA: ssc-miR-192
